Drug: Tixagevimab (USAN)
KEGG drug D11993
Also called: Tixagevimab (genetical recombination) (JAN)

Properties
Formula: C6488H10034N1746O2038S50
Exact mass: 146614.1231
Mol weight: 146704.92
Type: Peptide Monoclonal antibody
Sequence: (Heavy chain) QMQLVQSGPE VKKPGTSVKV SCKASGFTFM SSAVQWVRQA RGQRLEWIGW IVIGSGNTNY AQKFQERVTI TRDMSTSTAY MELSSLRSED TAVYYCAAPY CSSISCNDGF DIWGQGTMVT VSSASTKGPS VFPLAPSSKS TSGGTAALGC LVKDYFPEPV TVSWNSGALT SGVHTFPAVL QSSGLYSLSS VVTVPSSSLG TQTYICNVNH KPSNTKVDKR VEPKSCDKTH TCPPCPAPEF EGGPSVFLFP PKPKDTLYIT REPEVTCVVV DVSHEDPEVK FNWYVDGVEV HNAKTKPREE QYNSTYRVVS VLTVLHQDWL NGKEYKCKVS NKALPASIEK TISKAKGQPR EPQVYTLPPS REEMTKNQVS LTCLVKGFYP SDIAVEWESN GQPENNYKTT PPVLDSDGSF FLYSKLTVDK SRWQQGNVFS CSVMHEALHN HYTQKSLSLS PGK (Light chain) EIVLTQSPGT LSLSPGERAT LSCRASQSVS SSYLAWYQQK PGQAPRLLIY GASSRATGIP DRFSGSGSGT DFTLTISRLE PEDFAVYYCQ HYGSSRGWTF GQGTKVEIKR TVAAPSVFIF PPSDEQLKSG TASVVCLLNN FYPREAKVQW KVDNALQSGN SQESVTEQDS KDSTYSLSST LTLSKADYEK HKVYACEVTH QGLSSPVTKS FNRGEC (Disulfide bridge: H22-H96, H101-H106, H150-H206, H216-L216, H232-H'232, H235-H'235, H267-H327, H373-H431, H'22-H'96, H'101-H'106, H'150-H'206, H'226-L'216, H'267-H'327, H'373-H'431, L23-L89, L136-L196, L'23-L'89, L'136-L'196)

Efficacy
Antiviral

Targets
SARS-CoV-2 spike glycoprotein S1

Pathways of the targets
Viral genome structure (ko03230)
Virion - Coronavirus (ko03262)

Class
Antiviral
DG03174  Anti-SARS-CoV-2 agent

Classification
Drug groups > Antiviral > DG03174  Anti-SARS-CoV-2 agent
Antimicrobials > Antivirals > Entry, fusion or uncoating inhibitor > Coronavirus spike protein

Comment
Treatment and prevention of SARS-CoV-2 infection
Product (mixture): D12262<JP>

Cross-references
CAS: 2420564-02-7
PubChem: 497620406
